References for The Viral Pore-forming Membrane Fusion Protein-1 (VMFP1) Family (TC 1.G.1)

Apellaniz B., Huarte N., Largo E. and Nieva JL. (2014). The three lives of viral fusion peptides. Chem Phys Lipids. 181:40-55.
Kim, C.S., R.F. Epand, E. Leikina, R.M. Epand, and L.V. Chernomordik. (2011). The final conformation of the complete ectodomain of the HA2 subunit of influenza hemagglutinin can by itself drive low pH-dependent fusion. J. Biol. Chem. 286: 13226-13234.
Kononova, A.A., S.V. Cheresiz, A.V. Chechushkov, Y.V. Razumova, and A.G. Pokrovskii. (2017). Comparative Study of Fusogenic Activity of H1 and H5 Subtypes Influenza Virus Hemagglutinins. Bull Exp Biol Med 164: 85-89.
Lai, A.L. and L.K. Tamm. (2010). Shallow boomerang-shaped influenza hemagglutinin G13A mutant structure promotes leaky membrane fusion. J. Biol. Chem. 285: 37467-37475.
Luo, M. (2012). Influenza virus entry. Adv Exp Med Biol 726: 201-221.
Michalski, M. and P. Setny. (2022). Membrane-Bound Configuration and Lipid Perturbing Effects of Hemagglutinin Subunit 2 N-Terminus Investigated by Computer Simulations. Front Mol Biosci 9: 826366.
White, J.M., S.E. Delos, M. Brecher, and K. Schornberg. (2008). Structures and mechanisms of viral membrane fusion proteins: multiple variations on a common theme. Crit. Rev. Biochem. Mol. Biol. 43: 189-219.